Organism: Homo sapiens
Assembly: Heterododecamer

Components:
1. DYNC1I1 (Cytoplasmic dynein 1 intermediate chain 1, UniProt O14576), 2 copies
2. DYNLL1 (Dynein light chain 1, cytoplasmic, UniProt P63167), 2 copies
3. DYNLT1 (Dynein light chain Tctex-type 1, UniProt P63172), 2 copies
4. DYNC1H1 (Cytoplasmic dynein 1 heavy chain 1, UniProt Q14204), 2 copies
5. DYNLRB1 (Dynein light chain roadblock-type 1, UniProt Q9NP97), 2 copies
6. DYNC1LI1 (Cytoplasmic dynein 1 light intermediate chain 1, UniProt Q9Y6G9), 2 copies

Disease: CHARCOT-MARIE-TOOTH DISEASE, AXONAL, TYPE 2O [MIM:614228; MONDO:0018993]: An axonal form of Charcot-Marie-Tooth disease, a disorder of the peripheral nervous system, characterized by progressive weakness and atrophy, initially of the peroneal muscles and later of the distal muscles of the arms. Charcot-Marie-Tooth disease is classified in two main groups on the basis of electrophysiologic properties and histopathology: primary peripheral demyelinating neuropathies (designated CMT1 when they are dominantly inherited) and primary peripheral axonal neuropathies (CMT2). Neuropathies of the CMT2 group are characterized by signs of axonal degeneration in the absence of obvious myelin alterations, normal or slightly reduced nerve conduction velocities, and progressive distal muscle weakness and atrophy.
PDB structures: 5OWO, 6F1V
Evidence: biological system reconstruction evidence based on paralogy evidence used in manual assertion (ECO:0005546)
References: PMID 19229290, PMID 24986880, PMID 33957056, PMID 30016153, PMID 35006274, PMID 36973253

Complex: Dynein-1 complex, variant 4
Complex Portal accession: CPX-26370

Multi-protein molecular motor. Dynein-1 is one of three major classes of dynein, which share a conserved motor domain that couples ATP hydrolysis with conformational changes to power intracellular retrograde movement of cargoes including vesicles and organelles along microtubules within the cytoplasm. Depletion of DYNC1LI1 present in this complex is thought to reduce dynein-1 binding to spindle assembly checkpoint proteins which ensure correct orientation of sister chromatids needed for the proper segregation during anaphase. Mutations in DYNC1H1 have been implicated in neurological disorders including an axonal form of Charcot-Marie-Tooth disease.

Properties: Roughly around 1.4MDa, Dynein-1 is composed of 12 copies of six different proteins in humans. Dynein-1 is typically composed of three types of light chains (LC) commonly shared between dyneins, and three chains specific to dynein-1, which includes the force-generating motor-domain-containing heavy chains DYNC1H1 with a ring of six ATPases associated with diverse cellular activities (AAA+) modules. The other components arise from a pool of two LC-intermediates, DYNC1LI1/2, four LCs DYNLRB1/2, DYNLL1/2, DYNLT1/3, and two different intermediate chains (ICs), DYNC1I1 and DYNC1I2. The Light ICs serve as a major binding interface for cargo-adaptor proteins, the ICs interact with dynactin (CPX-26352) while the LCs are reported to bind to distinct cargo protein subsets to create diversity in cargo-dynein interactions.

Gene Ontology: microtubule binding (GO:0008017); cytoplasmic dynein complex (GO:0005868); cytoskeletal motor activity (GO:0003774); positive regulation of intracellular transport (GO:0032388); positive regulation of mitotic cell cycle spindle assembly checkpoint (GO:0090267)